Curated chemical-gene interactions, Comparative Toxicogenomics Database
Organism: Chlorocebus aethiops

The compound results in decreased activity of protein:
- CEBPA (PMID 15964137)

Compound: anthrax toxin (MeSH C030325)
